Curated chemical-gene interactions, Comparative Toxicogenomics Database (part 4 of 5)
Organism: Homo sapiens

- tetrabutyltin inhibits the reaction [the compound binds to PPARG protein] (PMID 19497422)
- tetrachlorodian inhibits the reaction [the compound results in increased activity of PPARG protein] (PMID 30138673)
- tributyltin inhibits the reaction [the compound binds to PPARG protein] (PMID 19497422)
- triphenylarsine inhibits the reaction [the compound binds to PPARG protein] (PMID 27725436)
- triphenyl bismuth inhibits the reaction [the compound binds to PPARG protein] (PMID 27725436)
- triphenyltin chloride inhibits the reaction [the compound binds to PPARG protein] (PMID 19497422)
- Troglitazone inhibits the reaction [the compound binds to and results in increased activity of PPARG protein] (PMID 10871190)
- U 0126 inhibits the reaction [Acetaldehyde inhibits the reaction [the compound results in increased activity of PPARG protein]] (PMID 17030193)
- UCP1 protein promotes the reaction [the compound promotes the reaction [PPARG protein results in decreased abundance of Adenosine Triphosphate]] (PMID 26670611)
- UCP1 protein promotes the reaction [the compound promotes the reaction [PPARG protein results in increased abundance of Fatty Acids, Nonesterified]] (PMID 26670611)
- zinc protoporphyrin inhibits the reaction [the compound results in increased activity of PPARG protein] (PMID 21660147)
- PPARGC1A gene polymorphism affects the susceptibility to the compound (PMID 20498286)
- [the compound co-treated with Rotenone] results in increased expression of PPARGC1A protein (PMID 24374061)
- the compound inhibits the reaction [TNF protein results in decreased expression of PPARGC1A mRNA] (PMID 24898700)
- the compound inhibits the reaction [TNF protein results in decreased expression of PPARGC1A protein] (PMID 24898700)
- PRKAA1 protein affects the reaction [the compound inhibits the reaction [Glucose affects the localization of RAC1 protein]] (PMID 17916771)
- PRKAA1 protein affects the reaction [the compound inhibits the reaction [Glucose results in increased abundance of Reactive Oxygen Species]] (PMID 17916771)
- the compound inhibits the reaction [Tetradecanoylphorbol Acetate affects the localization of PRKCA protein] (PMID 20032081)
- the compound inhibits the reaction [VEGFA protein affects the localization of PRKCA protein] (PMID 20032081)
- bisphenol A diglycidyl ether inhibits the reaction [the compound results in increased expression of PRODH mRNA] (PMID 17535976)
- PRODH mRNA affects the susceptibility to the compound (PMID 17535976)
- 2-chloro-5-nitrobenzanilide inhibits the reaction [the compound results in increased expression of PTEN mRNA] (PMID 17506947)
- 2-chloro-5-nitrobenzanilide inhibits the reaction [the compound results in increased expression of PTEN protein] (PMID 17506947)
- bisphenol A diglycidyl ether inhibits the reaction [the compound results in increased expression of PTEN protein] (PMID 16806087)
- Cycloheximide inhibits the reaction [the compound results in increased expression of PTEN protein] (PMID 16425225)
- PTEN mRNA affects the susceptibility to the compound (PMID 16775433)
- 2-chloro-5-nitrobenzanilide inhibits the reaction [the compound inhibits the reaction [Glucose results in decreased expression of PTGS2 protein]] (PMID 21333731)
- 2-chloro-5-nitrobenzanilide inhibits the reaction [the compound inhibits the reaction [VEGFA protein results in increased expression of PTGS2 protein]] (PMID 20032081)
- bisphenol A diglycidyl ether inhibits the reaction [the compound inhibits the reaction [VEGFA protein results in increased expression of PTGS2 protein]] (PMID 20032081)
- the compound inhibits the reaction [Chlorpyrifos results in increased expression of PTGS2 protein] (PMID 24793810)
- the compound inhibits the reaction [Glucose results in decreased expression of PTGS2 protein] (PMID 21333731)
- the compound inhibits the reaction [sodium arsenite results in increased expression of PTGS2 protein] (PMID 32593899)
- the compound inhibits the reaction [Tetradecanoylphorbol Acetate results in increased expression of and results in increased activity of PTGS2 protein] (PMID 20032081)
- the compound inhibits the reaction [Tetradecanoylphorbol Acetate results in increased expression of PTGS2 mRNA] (PMID 20032081)
- the compound inhibits the reaction [VEGFA protein results in increased expression of and results in increased activity of PTGS2 protein] (PMID 20032081)
- the compound inhibits the reaction [VEGFA protein results in increased expression of PTGS2 mRNA] (PMID 20032081)
- the compound inhibits the reaction [Pyruvaldehyde results in increased expression of PTPN1 protein] (PMID 22917016)
- the compound inhibits the reaction [Glucose affects the localization of RAC1 protein] (PMID 17916771)
- the compound inhibits the reaction [tert-Butylhydroperoxide results in increased expression of RANBP2 mRNA] (PMID 20847119)
- the compound results in decreased phosphorylation of and results in decreased expression of RB1 protein (PMID 15729575)
- the compound inhibits the reaction [tert-Butylhydroperoxide results in increased expression of REEP3 mRNA] (PMID 20847119)
- the compound inhibits the reaction [Oxygen deficiency affects the localization of RELA protein] (PMID 21926265)
- the compound inhibits the reaction [tert-Butylhydroperoxide results in increased expression of RICTOR mRNA] (PMID 20847119)
- [the compound co-treated with tert-Butylhydroperoxide] results in decreased expression of RIOX1 mRNA (PMID 20847119)
- the compound inhibits the reaction [tert-Butylhydroperoxide results in decreased expression of RIOX1 mRNA] (PMID 20847119)
- TSC2 mRNA affects the reaction [the compound results in decreased phosphorylation of RPS6KB1 protein] (PMID 17597835)
- [the compound co-treated with tert-Butylhydroperoxide] results in decreased expression of RPUSD2 mRNA (PMID 20847119)
- [the compound co-treated with Atorvastatin] results in increased expression of SCARB1 protein (PMID 15183127)
- [the compound co-treated with Rotenone] results in increased expression of SDHA protein (PMID 24374061)
- Metformin inhibits the reaction [the compound results in increased expression of and results in increased activity of SLC15A1 protein] (PMID 22108913)
- mifobate inhibits the reaction [the compound results in increased expression of and results in increased activity of SLC15A1 protein] (PMID 22108913)
- the compound results in increased expression of and results in increased activity of SLC15A1 protein (PMID 22108913)
- Sirolimus inhibits the reaction [the compound results in increased expression of and results in increased activity of SLC15A1 protein] (PMID 22108913)
- [the compound co-treated with tert-Butylhydroperoxide] results in increased expression of SLC2A14 mRNA (PMID 20847119)
- the compound inhibits the reaction [tert-Butylhydroperoxide results in increased expression of SLC2A14 mRNA] (PMID 20847119)
- the compound inhibits the reaction [Pyruvaldehyde affects the localization of SLC2A2 protein] (PMID 22917016)
- [the compound co-treated with tert-Butylhydroperoxide] results in increased expression of SLC2A3 mRNA (PMID 20847119)
- the compound inhibits the reaction [tert-Butylhydroperoxide results in increased expression of SLC2A3 mRNA] (PMID 20847119)
- [Bexarotene co-treated with the compound] results in increased expression of SLC2A4 mRNA (PMID 10548525)
- the compound promotes the reaction [[Dexamethasone co-treated with 1-Methyl-3-isobutylxanthine] results in increased expression of SLC2A4 mRNA] (PMID 19186324)
- the compound inhibits the reaction [SLCO1B1 protein results in increased uptake of Atorvastatin] (PMID 23121773)
- the compound inhibits the reaction [SLCO1B3 protein results in increased uptake of Atorvastatin] (PMID 23121773)
- the compound inhibits the reaction [SLCO2B1 protein results in increased uptake of Atorvastatin] (PMID 23121773)
- the compound inhibits the reaction [tert-Butylhydroperoxide results in increased expression of SLTM mRNA] (PMID 20847119)
- [the compound co-treated with Rotenone] results in increased expression of SOD1 protein (PMID 24374061)
- the compound inhibits the reaction [Irinotecan results in increased expression of SOD1 mRNA] (PMID 34699766)
- the compound inhibits the reaction [Palmitic Acid results in decreased expression of SOD1 mRNA] (PMID 18155663)
- 2-chloro-5-nitrobenzanilide inhibits the reaction [the compound results in decreased expression of SOD2 mRNA] (PMID 23964924)
- 2-chloro-5-nitrobenzanilide inhibits the reaction [the compound results in decreased expression of SOD2 protein] (PMID 23964924)
- SOD2 protein inhibits the reaction [the compound results in increased abundance of Reactive Oxygen Species] (PMID 23964924)
- the compound inhibits the reaction [Arsenic Trioxide results in decreased expression of SQSTM1 protein] (PMID 30362509)
- [the compound co-treated with tert-Butylhydroperoxide] results in increased expression of ST3GAL1 mRNA (PMID 20847119)
- the compound inhibits the reaction [tert-Butylhydroperoxide results in increased expression of ST3GAL1 mRNA] (PMID 20847119)
- the compound inhibits the reaction [TBXA2R protein results in increased transport of Calcium] (PMID 16499875)
- [the compound co-treated with Rotenone] results in increased expression of TFAM protein (PMID 24374061)
- T 0070907 inhibits the reaction [the compound results in increased expression of TFAP2A mRNA] (PMID 30382123)
- Fulvestrant inhibits the reaction [the compound results in increased expression of TFF1 mRNA] (PMID 17453334)
- [the compound co-treated with tert-Butylhydroperoxide] results in decreased expression of TMEM177 mRNA (PMID 20847119)
- 2-chloro-5-nitrobenzanilide inhibits the reaction [the compound results in decreased secretion of TNF protein] (PMID 22321707)
- the compound inhibits the reaction [Chlorpyrifos results in increased expression of TNF protein] (PMID 24793810)
- the compound inhibits the reaction [Irinotecan results in increased expression of TNF mRNA] (PMID 34699766)
- the compound inhibits the reaction [Lipopolysaccharides results in increased secretion of TNF protein] (PMID 12670479)
- the compound inhibits the reaction [sodium arsenite results in increased expression of TNF protein] (PMID 32593899)
- the compound inhibits the reaction [TNF protein results in decreased chemical synthesis of Adenosine Triphosphate] (PMID 24898700)
- the compound inhibits the reaction [TNF protein results in increased chemical synthesis of Reactive Oxygen Species] (PMID 24898700)
- the compound inhibits the reaction [TNF protein results in increased expression of VCAM1 mRNA] (PMID 18093596)
- Glutathione inhibits the reaction [the compound results in increased expression of TNFRSF10B protein] (PMID 18164688)
- the compound inhibits the reaction [Nicotine results in decreased expression of TP53 protein] (PMID 19139119)
- Bexarotene promotes the reaction [the compound results in increased expression of UCP2 mRNA] (PMID 10548525)
- [the compound co-treated with tert-Butylhydroperoxide] results in decreased expression of UMPS mRNA (PMID 20847119)
- [the compound co-treated with tert-Butylhydroperoxide] results in increased expression of VASN mRNA (PMID 20847119)
- the compound inhibits the reaction [tert-Butylhydroperoxide results in increased expression of VASN mRNA] (PMID 20847119)
- [the compound co-treated with tert-Butylhydroperoxide] results in increased expression of VEGFA mRNA (PMID 20847119)
- the compound inhibits the reaction [tert-Butylhydroperoxide results in increased expression of VEGFA mRNA] (PMID 20847119)
- Tretinoin promotes the reaction [the compound results in decreased expression of XIAP mRNA] (PMID 19467017, 19731824)
- the compound inhibits the reaction [tert-Butylhydroperoxide results in increased expression of ZC3H11A mRNA] (PMID 20847119)
- [the compound co-treated with tert-Butylhydroperoxide] results in increased expression of ZFP36 mRNA (PMID 20847119)
- the compound inhibits the reaction [tert-Butylhydroperoxide results in increased expression of ZNF117 mRNA] (PMID 20847119)
- the compound inhibits the reaction [tert-Butylhydroperoxide results in increased expression of ZNF681 mRNA] (PMID 20847119)

Effects on cell and tissue processes:
- [the compound co-treated with Dexamethasone co-treated with 1-Methyl-3-isobutylxanthine co-treated with INS protein] results in increased adipose tissue development, in Bone Marrow Cells, Mesenchymal Stem Cells, Cells, Cultured (PMID 20206132)
- the compound promotes the reaction [[Dexamethasone co-treated with 1-Methyl-3-isobutylxanthine co-treated with INS protein] results in increased adipose tissue development], in Bone Marrow Cells, Mesenchymal Stem Cells, Cells, Cultured (PMID 20206132)
- the compound results in increased adipose tissue development, in Mesenchymal Stem Cells, Cells, Cultured (PMID 17993761)
- TGFB1 protein inhibits the reaction [[the compound co-treated with Dexamethasone co-treated with 1-Methyl-3-isobutylxanthine co-treated with INS protein] results in increased adipose tissue development], in Bone Marrow Cells, Mesenchymal Stem Cells, Cells, Cultured (PMID 20206132)
- 2-(4-morpholinyl)-8-phenyl-4H-1-benzopyran-4-one inhibits the reaction [the compound inhibits the reaction [Glucose results in increased apoptotic process]], in Umbilical Veins, Endothelial Cells, Cell Line (PMID 19767878)
- 2-chloro-5-nitrobenzanilide inhibits the reaction [the compound promotes the reaction [Fluorouracil results in increased apoptotic process]], in HT29 Cells (PMID 17461445)
- 2-chloro-5-nitrobenzanilide inhibits the reaction [the compound results in decreased apoptotic process], in Stomach, Epithelial Cells, Cell Line (PMID 11397815)
- bisphenol A diglycidyl ether inhibits the reaction [the compound results in increased apoptotic process], in Mammary Glands, Human, Cell Line, Tumor (PMID 16806087)
- CAT protein inhibits the reaction [[the compound co-treated with TNFSF10 protein] results in increased apoptotic process], in Kidney, Cell Line, Tumor (PMID 18164688)
- CFLAR protein inhibits the reaction [[the compound co-treated with TNFSF10 protein] results in increased apoptotic process], in Kidney, Cell Line, Tumor (PMID 18164688)
- Glutathione inhibits the reaction [[the compound co-treated with TNFSF10 protein] results in increased apoptotic process], in Kidney, Cell Line, Tumor (PMID 18164688)
- [N-(2-cyclohexyloxy-4-nitrophenyl)methanesulfonamide co-treated with the compound] results in increased apoptotic process, in Pancreas, Cell Line, Tumor (PMID 19056168)
- [the compound co-treated with TNFSF10 protein] results in increased apoptotic process, in Kidney, Cell Line, Tumor (PMID 18164688)
- [the compound co-treated with TNFSF10 protein] results in increased apoptotic process, in Neuroglia, Cell Line, Tumor (PMID 18164688)
- [the compound co-treated with TNFSF10 protein] results in increased apoptotic process, in Mammary Glands, Human, Cell Line, Tumor (PMID 18164688)
- [the compound co-treated with TNFSF10 protein] results in increased apoptotic process, in Prostate, Cell Line, Tumor (PMID 18164688)
- the compound inhibits the reaction [bisphenol A results in increased apoptotic process], in Insulin-Secreting Cells, Cell Line, Transformed (PMID 35563431)
- the compound inhibits the reaction [Chlorpyrifos results in increased apoptotic process], in Brain, Cell Line, Tumor (PMID 24793810)
- the compound inhibits the reaction [decamethrin results in increased apoptotic process], in Neurons, Cell Line, Tumor (PMID 27553674)
- the compound inhibits the reaction [Glucose results in increased apoptotic process], in Umbilical Veins, Endothelial Cells, Cell Line (PMID 19767878)
- the compound promotes the reaction [Fluorouracil results in increased apoptotic process], in HT29 Cells (PMID 17461445)
- the compound promotes the reaction [tert-Butylhydroperoxide results in increased apoptotic process], in Retinal Pigment Epithelium, Cell Line (PMID 20847119)
- the compound results in decreased apoptotic process, in Stomach, Epithelial Cells, Cell Line (PMID 11397815)
- the compound results in increased apoptotic process, in Endometrium, Cell Line, Tumor (PMID 18334011)
- the compound results in increased apoptotic process, in Pancreas, Cell Line, Tumor (PMID 19056168)
- the compound results in increased apoptotic process, in Mammary Glands, Human, Cell Line, Tumor (PMID 16806087)
- the compound results in increased apoptotic process, in Neuroglia, Cell Line, Tumor (PMID 15254749)
- the compound results in increased apoptotic process, in Kidney, Epithelial Cells, Cell Line (PMID 20210794)
- the compound results in increased apoptotic process, in Myeloid Cells, Cell Line, Tumor (PMID 19731824)
- Tretinoin promotes the reaction [the compound results in increased apoptotic process], in Myeloid Cells, Cell Line, Tumor (PMID 19731824)
- Wortmannin inhibits the reaction [the compound inhibits the reaction [Glucose results in increased apoptotic process]], in Umbilical Veins, Endothelial Cells, Cell Line (PMID 19767878)
- the compound inhibits the reaction [[sodium arsenite affects arachidonic acid metabolic process] which results in increased abundance of 5-hydroxy-6,8,11,14-eicosatetraenoic acid], in Fetus, Liver, Cell Line (PMID 32593899)
- the compound inhibits the reaction [decamethrin results in decreased ATP biosynthetic process], in Neurons, Cell Line, Tumor (PMID 27553674)
- the compound affects ATP metabolic process, in Pluripotent Stem Cells, Myocytes, Cardiac (PMID 39971086)
- [the compound affects ATP metabolic process] which affects the abundance of Adenosine Triphosphate, in Pluripotent Stem Cells, Myocytes, Cardiac (PMID 39971086)
- 3-methyladenine inhibits the reaction [the compound results in increased autophagy], in Adrenal Cortex, Cell Line, Tumor (PMID 21376716)
- the compound inhibits the reaction [Rotenone results in increased autophagy], in Neurons, Cell Line, Tumor (PMID 24374061)
- the compound results in increased autophagy, in Adrenal Cortex, Cell Line, Tumor (PMID 21376716)
- the compound results in decreased cell chemotaxis, in Ovary, Cell Line, Tumor, Spheroids, Cellular (PMID 33571556)
- the compound results in decreased cell cycle, in Neuroglia, Cell Line, Tumor (PMID 15254749)
- the compound results in decreased cell cycle, in Kidney, Epithelial Cells, Cell Line (PMID 20210794)
- the compound inhibits the reaction [Rotenone results in increased cell death], in Neurons, Cell Line, Tumor (PMID 24374061)
- the compound results in decreased cell differentiation, in Mesenchymal Stem Cells, Osteoblasts, Cells, Cultured (PMID 17993761)
- the compound results in decreased cell differentiation, in Mesenchymal Stem Cells, Myocytes, Smooth Muscle, Cells, Cultured (PMID 14993120)
- the compound results in increased cell differentiation, in Mesenchymal Stem Cells, Endothelial Cells, Cells, Cultured (PMID 14993120)
- the compound results in increased cell differentiation, in Mammary Glands, Human, Cell Line, Tumor (PMID 16806087)
- 2-chloro-5-nitrobenzanilide inhibits the reaction [the compound inhibits the reaction [Chlorpyrifos results in decreased cell population proliferation]], in Brain, Cell Line, Tumor (PMID 24793810)
- 2-chloro-5-nitrobenzanilide inhibits the reaction [the compound results in decreased cell population proliferation], in Adrenal Cortex, Cell Line, Tumor (PMID 21376716)
- 2-chloro-5-nitrobenzanilide inhibits the reaction [the compound results in decreased cell population proliferation], in Neuroglia, Cell Line, Tumor (PMID 15254749)
- 2-chloro-5-nitrobenzanilide inhibits the reaction [the compound results in decreased cell population proliferation], in Kidney, Epithelial Cells, Cell Line (PMID 20210794)
- [N-(2-cyclohexyloxy-4-nitrophenyl)methanesulfonamide co-treated with the compound] results in decreased cell population proliferation, in Pancreas, Cell Line, Tumor (PMID 19056168)
- [the compound co-treated with INS protein co-treated with 1-Methyl-3-isobutylxanthine co-treated with Glucose] results in increased cell population proliferation, in 3T3-L1 Cells (PMID 29127035)
- [the compound co-treated with PPARG protein] results in decreased cell population proliferation, in Skin, Cell Line, Tumor (PMID 29729928)
- the compound inhibits the reaction [Chlorpyrifos results in decreased cell population proliferation], in Brain, Cell Line, Tumor (PMID 24793810)
- the compound inhibits the reaction [IL2 protein results in increased cell population proliferation], in T-Lymphocytes (PMID 19888466)
- the compound promotes the reaction [Fluorouracil results in decreased cell population proliferation], in HT29 Cells (PMID 17461445)
- the compound results in decreased cell population proliferation, in Endometrium, Cell Line, Tumor (PMID 18334011)
- the compound results in decreased cell population proliferation, in Adrenal Cortex, Cell Line, Tumor (PMID 18670617, 21376716)
- the compound results in decreased cell population proliferation, in Pancreas, Cell Line, Tumor (PMID 19056168)
- the compound results in decreased cell population proliferation, in Mammary Glands, Human, Cell Line, Tumor (PMID 16806087)
- the compound results in decreased cell population proliferation, in Melanocytes, Cell Line, Tumor (PMID 12230498)
- the compound results in decreased cell population proliferation, in Neuroglia, Cell Line, Tumor (PMID 15254749)
- the compound results in decreased cell population proliferation, in Kidney, Epithelial Cells, Cell Line (PMID 20210794)
- the compound results in decreased cell population proliferation, in Myeloid Cells, Cell Line, Tumor (PMID 19731824)
- Tretinoin promotes the reaction [the compound results in decreased cell population proliferation], in Myeloid Cells, Cell Line, Tumor (PMID 19731824)
- [the compound co-treated with Biotin co-treated with Pantothenic Acid co-treated with Dexamethasone co-treated with INS1 protein co-treated with 1-Methyl-3-isobutylxanthine co-treated with Thyroxine co-treated with TF protein] affects cellular lipid metabolic process, in Adipocytes, Cells, Cultured (PMID 34323617)
- [[the compound co-treated with Biotin co-treated with Pantothenic Acid co-treated with Dexamethasone co-treated with INS1 protein co-treated with 1-Methyl-3-isobutylxanthine co-treated with Thyroxine co-treated with TF protein] affects cellular lipid metabolic process] which results in increased abundance of Lipids, in Adipocytes, Cells, Cultured (PMID 34323617)
- the compound inhibits the reaction [sodium arsenite results in decreased cellular metabolic process], in Fetus, Hepatocytes, Cell Line (PMID 32593899)
- 2-chloro-5-nitrobenzanilide inhibits the reaction [the compound results in increased cellular respiration], in Neurons, Cell Line, Tumor (PMID 24374061)
- bisphenol AF inhibits the reaction [[INS protein co-treated with 1-Methyl-3-isobutylxanthine co-treated with Dexamethasone co-treated with the compound] results in increased cellular respiration], in Cells, Cultured (PMID 31596606)
- [INS protein co-treated with 1-Methyl-3-isobutylxanthine co-treated with Dexamethasone co-treated with the compound] results in increased cellular respiration, in Cells, Cultured (PMID 31596606)
- the compound inhibits the reaction [PINK1 gene mutant form results in decreased cellular respiration], in Neurons, Cell Line, Tumor (PMID 24374061)
- the compound inhibits the reaction [Rotenone results in decreased cellular respiration], in Neurons, Cell Line, Tumor (PMID 24374061)
- the compound results in increased cellular respiration, in Neurons, Cell Line, Tumor (PMID 24374061)
- the compound results in increased cellular response to xenobiotic stimulus, in Stomach, Cell Line, Tumor (PMID 27417252)
- [the compound results in increased cellular response to xenobiotic stimulus] which results in increased susceptibility to Cisplatin, in Stomach, Cell Line, Tumor (PMID 27417252)
- [the compound results in increased cellular response to xenobiotic stimulus] which results in increased susceptibility to Doxorubicin, in Stomach, Cell Line, Tumor (PMID 27417252)
- the compound inhibits the reaction [Chlorpyrifos results in increased detection of oxidative stress], in Brain, Cell Line, Tumor (PMID 24793810)
- the compound inhibits the reaction [Pyruvaldehyde results in increased detection of oxidative stress], in Hep G2 Cells (PMID 22917016)
- [INS protein co-treated with 1-Methyl-3-isobutylxanthine co-treated with Dexamethasone co-treated with the compound] results in increased fat cell differentiation, in Cells, Cultured (PMID 31596606)
- [INS protein co-treated with the compound] results in increased fat cell differentiation, in 3T3-L1 Cells (PMID 28854906)
- [the compound co-treated with 1-Methyl-3-isobutylxanthine co-treated with Dexamethasone co-treated with Hydrocortisone co-treated with Triiodothyronine co-treated with TF protein co-treated with INS protein] results in increased fat cell differentiation, in Adipose Tissue (PMID 26504594)
- [the compound co-treated with TF protein co-treated with INS protein co-treated with Dexamethasone co-treated with 1-Methyl-3-isobutylxanthine co-treated with Hydrocortisone co-treated with Triiodothyronine] results in increased fat cell differentiation, in Mesenchymal Stem Cells (PMID 33476690)
- the compound inhibits the reaction [2-chloro-5-nitrobenzanilide inhibits the reaction [[1-Methyl-3-isobutylxanthine co-treated with Dexamethasone co-treated with INS protein] results in increased fat cell differentiation]], in 3T3-L1 Cells (PMID 28528971)
- the compound results in increased fat cell differentiation, in Adipose Tissue, Mesenchymal Stem Cells (PMID 30920877)
- the compound affects fatty acid metabolic process, in Mesenchymal Stem Cells, Cells, Cultured, Adipocytes (PMID 38048832)
- [the compound affects fatty acid metabolic process] which results in decreased export of Fatty Acids, in Mesenchymal Stem Cells, Cells, Cultured, Adipocytes, Extracellular Fluid (PMID 38048832)
- [Oleic Acid co-treated with the compound] results in increased fatty acid oxidation, in Liver, Cell Line, Tumor (PMID 24534255)
- [the compound co-treated with Biotin co-treated with Pantothenic Acid co-treated with Dexamethasone co-treated with INS1 protein co-treated with 1-Methyl-3-isobutylxanthine co-treated with Thyroxine co-treated with TF protein] affects fatty acid transport, in Adipocytes, Cells, Cultured (PMID 34323617)
- [[the compound co-treated with Biotin co-treated with Pantothenic Acid co-treated with Dexamethasone co-treated with INS1 protein co-treated with 1-Methyl-3-isobutylxanthine co-treated with Thyroxine co-treated with TF protein] affects fatty acid transport] which results in increased import of Fatty Acids, in Adipocytes, Cells, Cultured (PMID 34323617)
- the compound inhibits the reaction [Arsenic Trioxide results in decreased glucose import], in Hep G2 Cells (PMID 30362509)
- the compound affects glutathione metabolic process, in Hepatocytes, Cell Line, Tumor (PMID 26921665)
- [the compound affects glutathione metabolic process] which results in decreased abundance of Glutathione, in Hepatocytes, Cell Line, Tumor (PMID 26921665)
- the compound inhibits the reaction [[sodium arsenite affects glutathione metabolic process] which results in decreased abundance of Glutathione], in Fetus, Hepatocytes, Cell Line (PMID 32593899)
- the compound results in increased glutathione metabolic process, in Hepatocytes, Cell Line, Tumor (PMID 25934330)
- [the compound results in increased glutathione metabolic process] which results in decreased abundance of Glutathione, in Hepatocytes, Cell Line, Tumor (PMID 25934330)
- [the compound co-treated with TF protein co-treated with INS protein co-treated with Dexamethasone co-treated with 1-Methyl-3-isobutylxanthine co-treated with Hydrocortisone co-treated with Triiodothyronine] affects glycerol metabolic process, in Mesenchymal Stem Cells (PMID 33476690)
- [[the compound co-treated with TF protein co-treated with INS protein co-treated with Dexamethasone co-treated with 1-Methyl-3-isobutylxanthine co-treated with Hydrocortisone co-treated with Triiodothyronine] affects glycerol metabolic process] which results in decreased abundance of Glycerol, in Mesenchymal Stem Cells (PMID 33476690)
- Rosmarinic Acid inhibits the reaction [[[the compound co-treated with TF protein co-treated with INS protein co-treated with Dexamethasone co-treated with 1-Methyl-3-isobutylxanthine co-treated with Hydrocortisone co-treated with Triiodothyronine] affects glycerol metabolic process] which results in decreased abundance of Glycerol], in Mesenchymal Stem Cells (PMID 33476690)
- the compound results in increased lipid biosynthetic process, in Mammary Glands, Human, Cell Line, Tumor (PMID 16806087)
- the compound results in increased lipid biosynthetic process, in Adipocytes (PMID 20832829)
- the compound results in increased lipid biosynthetic process, in Bone Marrow, Mesenchymal Stem Cells (PMID 29787037)
- T 0070907 inhibits the reaction [the compound results in increased lipid biosynthetic process], in Bone Marrow, Mesenchymal Stem Cells (PMID 29787037)
- the compound inhibits the reaction [[sodium arsenite affects lipid catabolic process] which results in increased abundance of Malondialdehyde], in Fetus, Hepatocytes, Cell Line (PMID 32593899)

Compound: Rosiglitazone (MeSH D000077154)
